Pathway figure: Comparing Transcriptomes Reveals Key Metabolic Mechanisms in Superior Growth Performance Nile Tilapia (Oreochromis niloticus)
Paper: Comparing Transcriptomes Reveals Key Metabolic Mechanisms in Superior Growth Performance Nile Tilapia (Oreochromis niloticus). Binglin Chen, et al. Front Genet. 2022;13:879570. PMC9322659, F7
Text mining of the figure suggests these Homo sapiens genes: ACADVL, ACLY, FASN, SIRT1

Caption: Key factors of the “fatty acid biosynthesis and metabolism pathway” in superior growth performance Nile tilapia. Red boxes mark upregulated genes, and blue boxes mark downregulated genes. Genes encoding key enzymes involved in the ß-oxidation pathway (cpt, acadvl) were downregulated, and genes encoding key enzymes involved in fatty acid biosynthesis and activation (acly, acc, srebp1, fasn, acsl, and acot1) were upregulated.
